Organism: Arabidopsis thaliana
Source: AraCyc 15.0

Steps:
1. GTP + H2O => H+ + formate + 7,8-dihydroneopterin 3'-triphosphate (EC 3.5.4.16)
   enzyme: GTP cyclohydrolase I, encoded by AT3G07270.1; evidence: experimental, PMID 12221287. Note: The GTP cyclohydrolase I (GCHI) from Arabidopsis thaliana was identified by using the protein sequence of the E. coli and mammalian GCHI. The functionality of the enzyme was proven by complementing a yeast fol2 mutant and by demonstrating the enzyme activity in extracts of comlemented yeast. The GCHI cDNA was shown to encode a unique bimodular enzyme. The GCHI is a dimer with subunits of about 50 kDa and consists of two GCHI-like domains in tandem. Both domains are necessary to present the functional protein. The transit sequence in GCHI indicates a cytosolic location of the enzyme [PMID 12221287].
2. 7,8-dihydroneopterin 3'-triphosphate + H2O => H+ + 7,8-dihydroneopterin 3'-phosphate + diphosphate (EC 3.6.1.67)
   enzyme: dihydroneopterin triphosphate pyrophosphohydrolase, encoded by AT1G68760.1; Km 7,8-dihydroneopterin 3'-triphosphate 147 µM; evidence: experimental, PMID 15611104. Note: The kcat / Km for NUDX1 with DHNTP is 4.1 s^-1 M^-1 [PMID 15611104].  This is a Mg2+ dependent reaction [PMID 15611104].
3. 7,8-dihydroneopterin 3'-phosphate + H2O => 7,8-dihydroneopterin + phosphate (EC 3.6.1)
   no enzyme is linked to this step in the database
4. 7,8-dihydroneopterin => glycolaldehyde + 6-(hydroxymethyl)-7,8-dihydropterin (EC 4.1.2.25)
   enzyme: dihydroneopterin aldolase, encoded by AT5G62980.1, AT3G11750.1, AT3G21730.1; evidence: computational
   enzyme: 7,8-dihydroneopterin aldolase, encoded by AT3G11750.1; evidence: experimental, PMID 15165863, 15107504. Note: The rate of this reaction was measured using a truncated form of the FOLB1 enzyme lacking the first 20 amino acids. At 30 deg C, the reaction proceeded at a rate of 0.32 μmol min^-1 mg -1 protein [PMID 15107504].
5. 6-(hydroxymethyl)-7,8-dihydropterin + ATP => H+ + (7,8-dihydropterin-6-yl)methyl diphosphate + AMP (EC 2.7.6.3)
   enzyme: 2-amino-4-hydroxy-6-hydroxymethyldihydropteridine diphosphokinase, encoded by AT4G30000.2; evidence: computational
   enzyme: hydroxymethyldihydropterin pyrophosphokinase/ dihydropteroate synthase, encoded by HPPK/DHPS2 (AT1G69190.1); inhibited by sulfanilamide; Km 6-(hydroxymethyl)-7,8-dihydropterin 5 µM, ATP 30 µM; located in cytosol; evidence: experimental, PMID 17289662
6. L-glutamine + chorismate => 4-amino-4-deoxychorismate + L-glutamate (EC 2.6.1.85)
   enzyme: aminodeoxychorismate synthase, encoded by ADCS (AT2G28880.1); evidence: experimental, PMID 20851095, 14745019
7. 4-amino-4-deoxychorismate => H+ + 4-aminobenzoate + pyruvate (EC 4.1.3.38)
   enzyme: aminodeoxychorismate lyase, encoded by ADCL (AT5G57850.1); located in chloroplast; evidence: experimental, PMID 15500462, 14745019, 20851095
   enzyme: aminodeoxychorismate lyase, encoded by AT3G54970.1; evidence: computational
8. 4-aminobenzoate + (7,8-dihydropterin-6-yl)methyl diphosphate => 7,8-dihydropteroate + diphosphate (EC 2.5.1.15)
   enzyme: dihydropteroate synthase, encoded by AT4G30000.2; evidence: computational
   enzyme: hydroxymethyldihydropterin pyrophosphokinase/ dihydropteroate synthase, encoded by HPPK/DHPS2 (AT1G69190.1); inhibited by sulfanilamide; Km 4-aminobenzoate 5 µM; located in cytosol; evidence: computational, experimental, PMID 17289662
   follows step 5
9. L-glutamate + 7,8-dihydropteroate + ATP => H+ + 7,8-dihydrofolate monoglutamate + phosphate + ADP (EC 6.3.2.12; location: mitochondrial lumen)
   enzyme: dihydrofolate synthetase, encoded by DFA (AT5G41480.1); located in mitochondrial matrix; evidence: experimental, PMID 11752472
10. a 7,8-dihydrofolate + NADPH + H+ => a tetrahydrofolate + NADP+ (EC 1.5.1.3)
   enzyme: dihydrofolate reductase, encoded by AT2G16370.1, AT2G21550.1, AT4G34570.1; evidence: computational
11. L-glutamate + a tetrahydrofolate + ATP => a tetrahydrofolate + phosphate + ADP (EC 6.3.2.17; location: chloroplast stroma, mitochondrial lumen, cytosol)
   enzyme: folylpolyglutamate synthetase, encoded by AT3G10160.1; located in mitochondrial matrix; evidence: experimental, PMID 11752472. Note: The DFC protein has a specific activity of 0.08 nmol/h/mg of protein for the H4F-Glu1 substrate [PMID 11752472].
   enzyme: folylpolyglutamate synthetase, encoded by AT5G05980.1; located in chloroplast stroma; evidence: experimental, PMID 11752472
   enzyme: folylpolyglutamate synthetase, encoded by AT3G55630.3; located in cytosol; evidence: experimental, PMID 11752472
12. tetrahydropteroyl mono-L-glutamate + L-glutamate + ATP => 2 H+ + THF-L-glutamate + ADP + phosphate (EC 6.3.2.17; location: mitochondrial lumen, chloroplast stroma, cytosol)
   enzyme: tetrahydrofolate folylpolyglutamate synthetase, encoded by AT3G10160.1; located in mitochondrial matrix; evidence: experimental, PMID 11752472. Note: The DFC protein has a specific activity of 0.11 nmol/h/mg of protein for the CH2-H4F-Glu1 substrate [PMID 11752472].
   enzyme: tetrahydrofolate folylpolyglutamate synthase, encoded by AT3G55630.3; activated by N5-methyl-tetrahydropteroyl mono-L-glutamate (allosteric), (6S)-5-formyl-tetrahydrofolate mono-L-glutamate (allosteric), 5,10-methylenetetrahydropteroyl mono-L-glutamate (allosteric); located in cytosol; evidence: experimental, PMID 11752472. Note: The DFD protein has a specific activity of 0.30 nmol/h/mg of protein for the CH2-H4F-Glu1 substrate [PMID 11752472].  There are a few alternative substrates for this enzyme. The DFD protein has a specific activity of 0.36 nmol/h/mg of protein for the CH2-CH2-H4F-Glu1 substrate, 0.19 nmol/h/mg of protein for the 5-CH3-CH2-H4F-Glu1 substrate, and 0.27 nmol/h/mg of protein for the 5-CHO-CH2-H4F-Glu1 substrate [PMID 11752472].
   enzyme: tetrahydrofolate folylpolyglutamate synthase, encoded by AT5G05980.1; activated by (6S)-5-formyl-tetrahydrofolate mono-L-glutamate (allosteric), 5,10-methylenetetrahydropteroyl mono-L-glutamate (allosteric), N5-methyl-tetrahydropteroyl mono-L-glutamate (allosteric); located in chloroplast stroma; evidence: experimental, PMID 11752472. Note: The DFB protein has a specific activity of 0.11 nmol/h/mg of protein for the CH2-H4F-Glu1 substrate [PMID 11752472].  There are a few alternative substrates for this enzyme. The DFB protein has a specific activity of 0.16 nmol/h/mg of protein for the CH2-CH2-H4F-Glu1 substrate, 0.17 nmol/h/mg of protein for the 5-CH3-CH2-H4F-Glu1 substrate, and 0.17 nmol/h/mg of protein for the 5-CHO-CH2-H4F-Glu1 substrate [PMID 11752472].
   follows step 10
13. UDP-α-D-glucose + 4-aminobenzoate => p-aminobenzoate-β-D-glucopyranosyl ester + UDP
   no enzyme is linked to this step in the database
   follows step 7
14. a 5,10-methenyltetrahydrofolate + H2O <=> a 10-formyltetrahydrofolate + H+ (EC 3.5.4.9)
   enzyme: methenyltetrahydrofolate cyclohydrolase, encoded by AT3G12290.1, AT4G00620.1, AT4G00600.1, AT2G38660.1; evidence: computational
15. a tetrahydrofolate + ATP + formate => a 10-formyltetrahydrofolate + ADP + phosphate (EC 6.3.4.3)
   enzyme: formate-tetrahydrofolate ligase, encoded by AT2G12280.1, AT2G12200.1; evidence: computational
   enzyme: formate-tetrahydrofolate ligase, encoded by AT1G50480.1; evidence: computational, experimental, PMID 12668769, 1644815
   enzyme: AT1G50480.1, encoded by AT1G50480.1; evidence: computational
   enzyme: 10-formyltetrahydrofolate synthetase, encoded by AT1G50480.1; evidence: computational, experimental, PMID 1644815, 12668769. Note: The spinach 10-formyl-THF synthetase sequence [PMID 1644815] was used to screen the Arabidopsis dbEST to select an N-terminal sequence homolog to the spinach sequence. Finally a cDNA was isolated containing an amino acid sequence conserved in other 10-formyl-THF synthetases. Unlike in other eukaryotes, where a trifunctional enzyme (C1-THF-synthase) converts 10-formyl-THF to 5,10-methylene-THF, plants have been shown to possess a monofunctional 10-formyl-THF synthetase. Furthermore, it has been demonstrated that the C1-THF synthase/SHMT pathway (which includes the 10-formyl-THF synthetase) in Arabidopsis can compensate for deficiency of serine when the primary glycine decarboxylase complex/serine hydroxymethyltransferase (GDC/SHMT) pathway is disturbed [PMID 12668769].   The 10-formyl-THF synthetase isolated from pea exhibited a strong preference for polyglutamylated substrates. The affinity increased significantly from mono (Km = 40 uM) to pentaglutamylated THF (Km = 3 uM).
   enzyme: AT2G12200.1, encoded by AT2G12200.1; evidence: computational
   enzyme: AT2G12280.1, encoded by AT2G12280.1; evidence: computational

Genes (24): AT3G07270, NUDX1, FOLB2, FOLB1, FOLB3, AT4G30000, AT1G69190, emb1997, ADCL, AT3G54970, GLA1, THY-1, AT2G21550, THY-2, DFC, DFB, DFD, AT3G12290, EMB3127, AT4G00600, AT2G38660, AT2G12280, AT2G12200, THFS

Pathway name: tetrahydrofolate biosynthesis II

Identifier: PWY-3742
Pathway class: Folate Biosynthesis
Evidence: experimental
References: PMID 9190084, 10785666, 11960743, 12644692, 11337394, 14745019, 15500462, 1916088, 15107504, 12668665, 11752472, 8912628, 15165863

Summary:
General information: Tetrahydrofolate (vitamin B9) and its derivatives, commonly termed folates, are vital cofactors for enzymes mediating one-carbon-transfer reactions [PMID 9190084] [PMID 10785666]. Folates are involved in a wide range of key metabolic functions including the biosynthesis of methionine, purines, thymidylate and panthotenate. In plants folates are also involved in photorespiration, amino acid metabolism and chloroplastic protein biosynthesis [PMID 11960743] [PMID 12644692]. The fluxes through C1 pathways mediated by folates are especially high for methylated compounds such as the secondary metabolites lignin, alkaloids and betaines and for primary metabolites such as choline, pectine and chlorophyll [PMID 11337394].

Although the biosynthetic steps in microbial folate biosynthesis essentially mirror the plant variant several differences are noteworthy. In contrast to the bacteria pathway (superpathway of tetrahydrofolate biosynthesis and salvage) which predominantly takes place in the cytosol, the plant variant of tetrahydrofolate biosynthesis is split between three subcellular compartments [PMID 11960743]. Several plant enzymes involved in the tetrahydrofolate biosynthesis differ from their microbial counterparts with regard to functionality, regulation and composition [PMID 9190084] [PMID 14745019] [PMID 15500462]. Plants prefer the polyglutamylated forms of folates (compare folate polyglutamylation, folate polyglutamylation II) since the turnover rate of those compounds is markedly increased [PMID 9190084] and meets the high demands for folates as observed in plants [PMID 11960743]. In addition the conjugated forms of folate facilitate the retention of the vitamin within the cell and its subcellular compartments [PMID 1916088].

Bacteria, fungi, and plants synthesize folates de novo, but humans are unable to synthesize folate and need a dietary supply. Lack of folate is the most serious vitamin deficiency decease for humans and results in reduced DNA synthesis and cell division rate. Folates are, to a varying degree, all unstable, due to the oxidative cleavage into pteridine and pPABA glutamate maoities which is additionally promoted by light. The high demand for folate in fundamental metabolic processes and their chemical susceptibility to oxygen and light may be part of the difficulties to prevent folate deficiency even in highly developed countries and has aroused intensive research to genetically engineer the folate biosynthetic pathway. 

Special information: Folates are tripartite molecules and are made up of pterin, p-aminobenzoate (pABA) and glutamate moieties. In plants the pterin moiety is formed from GTP in the cytosol, which couples to pABA (synthesized in plastids) in mitochondria followed by subsequent glutamylation and reduction steps which may take place in cytosol, mitochondria and plastids [PMID 11960743] [PMID 11752472]. The one-carbon units are either attached to the N-5 of the pterin moiety, to the N-10 of the pAPA moiety or are brigded in between those two (e.g. 5,10-methenyl or methylene-THF).

Increased efforts in research to unravel the plant folate biosynthesis have recently resulted in the cloning of the missing plant enzymes - aminodeoxychorismate synthase (ADCS) [PMID 14745019], aminodeoxychorismate lyase (ADC lyase) [PMID 15500462] and dihydroneopterin aldolase (DHN aldolase) [PMID 15107504] [PMID 15165863]completing the enzymatic steps in folate biosynthesis.

In the pABA branch a reaction unique to plants has been identified, which reversibly converts pABA to its glucose ester by a cytosolic glucosyltransferase. It has been shown that most of the pAPA in plants exists as glucose ester. Although the physiological function of this reaction remains to be elucidated the glucose ester was proposed to be involved in storage and transportation processes of pAPA [PMID 12668665].

The complete set of folate enzymes is only present in mitochondria. However, the recent discovery that folylpolyglutamate synthases are present in cytosol, mitochondria and plastids with each of them encoded by a different gene in Arabidopsis thaliana [PMID 11752472] points to the fact that at least parts of the pathway can be carried out independently in those compartments. Interestingly, the enzyme hydrolyzing the polyglutamylated folates (γ-glutamyl hydrolase) has been found to be an extracellular enzyme in plants [PMID 8912628]. Consequently, the transport and exact conversion of folates and their derivatives within the different cell compartments and their regulation pattern remains to be clarified before successfully attempting the endeavor to genetically engineer this pathway.
